Olfr1494 (MGI:MGI:3031328)
Organism: Mus musculus
Type: Gene Ontology causal activity model

Annotated activities:
- Or10q1 acts causally upstream of or within G protein-coupled receptor signaling pathway [PMID 14611657]
- Or10q1 acts causally upstream of or within sensory perception of smell [PMID 14611657]
- Or10q1 has olfactory receptor activity [PMID 14611657]
Other statements:
- Or10q1 (located in membrane) [PMID 14611657]